One subsystem of Berzins2022 - Crypthecodinium cohnii medium scale model (BioModels MODEL2112300001), a genome-scale metabolic model of Crypthecodinium cohnii: 3 reactions.

- ATP + D-Glucose <=> ADP + D-Glucose 6-phosphate in the cytoplasm. Hexokinase (D-glucose:ATP) (EC 2.7.1.1, 2.7.1.2), no gene assigned. Rhea 17828; KEGG R00299. Included by getKEGGModelForOrganism (using HMMs)
- D-Glucose 6-phosphate <=> D-Fructose 6-phosphate in the cytoplasm. D-glucose-6-phosphate aldose-ketose-isomerase (EC 5.3.1.9), no gene assigned. Rhea 11819; KEGG R00771. Included by getKEGGModelForOrganism (using HMMs)
- H2O + ADP-glucose <=> AMP + D-Glucose 1-phosphate in the cytoplasm. ADPglucose diphosphatase (EC 3.6.1.21), no gene assigned. KEGG R00951. Included by getKEGGModelForOrganism (using HMMs)

Subsystem: Starch and sucrose metabolism